hsa-miR-4251
Homo sapiens, miRTarBase

Content: experimentally tested microRNA to target interactions; genes are those of the organism named

Weak evidence from HITS-CLIP, PMID 19536157 (6):
- AMOTL2 (angiomotin like 2)
- CYBRD1 (cytochrome b reductase 1)
- LRIG2 (leucine rich repeats and immunoglobulin like domains 2)
- MYLK (myosin light chain kinase)
- RAB40A (RAB40A, member RAS oncogene family)
- VASP (vasodilator stimulated phosphoprotein)

Weak evidence from HITS-CLIP, PMID 23313552 (2):
ACACA EDEM3

Weak evidence from HITS-CLIP, PMID 23824327 (21):
CD300E PTCHD3 SKAP2 MGLL ZNF621 NDUFA9 ENTPD5 FAM151B CRISPLD2 ZNF74 HERPUD2 DCTN3 MRPS17 IRAG1 COX17 SLC43A2 PRMT8 TMTC2 GMPS PPP1R15A IL17REL

Weak evidence from HITS-CLIP, PMID 24906430 (2):
KIAA0040, NFAM1

Weak evidence from HITS-CLIP, PMID 27418678 (4):
CCDC170, LIN52, LRRC40, POLR3A

Weak evidence from PAR-CLIP, PMID 20371350 (11):
ZNF45, CHSY1, LBR, MYL12B, FEN1, LSM4, ZNF85, TMBIM4, OTUD1, KCTD15, BTN2A2

Weak evidence from PAR-CLIP, PMID 21572407 (12):
ABRACL ANKRD33B APIP BACH1 CLIP4 CSRNP3 NUP37 PPP1CC PRKAB2 STK11IP TMEM101 ZNF260

Weak evidence from PAR-CLIP, PMID 22012620 (4):
LEFTY1, PLEKHG5, TARS1, TRIM56

Weak evidence from PAR-CLIP, PMID 22100165 (9):
- CLIC5 (CLIC family member 5)
- HLA-DOA (major histocompatibility complex, class II, DO alpha)
- HTR2A (5-hydroxytryptamine receptor 2A)
- KLHL32 (kelch like family member 32)
- PLET1 (placenta expressed transcript 1)
- RYBP (RING1 and YY1 binding protein)
- TP53INP1 (tumor protein p53 inducible nuclear protein 1)
- TSPAN15 (tetraspanin 15)
- ZDHHC2 (zDHHC palmitoyltransferase 2)

Weak evidence from PAR-CLIP, PMID 22291592 (1):
KCNIP2

Weak evidence from PAR-CLIP, PMID 23446348 (11):
- BRIX1 (biogenesis of ribosomes BRX1)
- H3C6 (H3 clustered histone 6)
- KLHL15 (kelch like family member 15)
- MOAP1 (modulator of apoptosis 1)
- ONECUT2 (one cut homeobox 2)
- POLR1D (RNA polymerase I and III subunit D)
- TLCD5 (TLC domain containing 5)
- UCP1 (uncoupling protein 1)
- ZNF579 (zinc finger protein 579)
- ZSCAN25 (zinc finger and SCAN domain containing 25)
- ZSWIM6 (zinc finger SWIM-type containing 6)

Weak evidence from PAR-CLIP, PMID 23592263 (16):
- CHAC1 (ChaC glutathione specific gamma-glutamylcyclotransferase 1)
- DPM2 (dolichyl-phosphate mannosyltransferase subunit 2, regulatory)
- LDLR (low density lipoprotein receptor)
- MICAL2 (microtubule associated monooxygenase, calponin and LIM domain containing 2)
- MIER1 (MIER1 transcriptional regulator)
- NACC1 (nucleus accumbens associated 1)
- NUCB1 (nucleobindin 1)
- PRRC2B (proline rich coiled-coil 2B)
- PTMA (prothymosin alpha)
- REST (RE1 silencing transcription factor)
- SEC61A1 (SEC61 translocon subunit alpha 1)
- SLC2A14 (solute carrier family 2 member 14)
- TSC22D2 (TSC22 domain family member 2)
- TUBB2A (tubulin beta 2A class IIa)
- URM1 (ubiquitin related modifier 1)
- ZNF619 (zinc finger protein 619)

Weak evidence from PAR-CLIP, PMID 24398324 (3):
- CTBP1 (C-terminal binding protein 1)
- LAMTOR1 (late endosomal/lysosomal adaptor, MAPK and MTOR activator 1)
- NCOA3 (nuclear receptor coactivator 3)

Weak evidence from PAR-CLIP, PMID 26701625 (11):
- BCL2L12 (BCL2 like 12)
- COL1A1 (collagen type I alpha 1 chain)
- GLIS2 (GLIS family zinc finger 2)
- HIF1AN (hypoxia inducible factor 1 subunit alpha inhibitor)
- KLF13 (KLF transcription factor 13)
- LUZP1 (leucine zipper protein 1)
- MROH1 (maestro heat like repeat family member 1)
- PALD1 (phosphatase domain containing paladin 1)
- PPP1R18 (protein phosphatase 1 regulatory subunit 18)
- TTL (tubulin tyrosine ligase)
- TUBB (tubulin beta class I)

Weak evidence from PAR-CLIP, PMID 27292025 (8):
GPR173 GPRIN2 LIMK1 LRRC75A NCKIPSD NDUFB11 PHB2 RIMBP3C
